Tungsten
Rattus norvegicus, Comparative Toxicogenomics Database, MeSH D014414

Tungsten results in decreased activity of protein:
- Xdh (PMID 1447108)

Interactions in context:
- [Tungsten co-treated with Nickel co-treated with Cobalt] results in decreased expression of AP2A1 mRNA (PMID 24619124)
- [Tungsten co-treated with Nickel co-treated with Iron] results in decreased expression of AP2A1 mRNA (PMID 24619124)
- [Nickel co-treated with Cobalt co-treated with Tungsten] results in decreased expression of CASP1 mRNA (PMID 22198552)
- [Tungsten co-treated with Nickel co-treated with Cobalt] results in decreased activity of CASP3 protein (PMID 20934443)
- [Nickel co-treated with Cobalt co-treated with Tungsten] results in increased expression of CCL3 mRNA (PMID 22198552)
- [Nickel co-treated with Iron co-treated with Tungsten] results in increased expression of CCL3 mRNA (PMID 22198552)
- [Nickel co-treated with Cobalt co-treated with Tungsten] results in increased expression of CCL4 mRNA (PMID 22198552)
- [Nickel co-treated with Cobalt co-treated with Tungsten] results in increased expression of CDKN1A mRNA (PMID 22198552)
- [Nickel co-treated with Iron co-treated with Tungsten] results in increased expression of CDKN1A mRNA (PMID 22198552)
- [Nickel co-treated with Iron co-treated with Tungsten] results in decreased expression of CHEK2 mRNA (PMID 22198552)
- [Tungsten co-treated with Nickel co-treated with Cobalt] results in decreased expression of CHRND mRNA (PMID 24619124)
- [Tungsten co-treated with Nickel co-treated with Iron] results in decreased expression of CHRND mRNA (PMID 24619124)
- [Nickel co-treated with Cobalt co-treated with Tungsten] results in increased expression of CSF2 mRNA (PMID 22198552)
- [Nickel co-treated with Iron co-treated with Tungsten] results in increased expression of CSF2 mRNA (PMID 22198552)
- [Nickel co-treated with Cobalt co-treated with Tungsten] results in increased expression of CXCL1 protein (PMID 22198552)
- [Nickel co-treated with Iron co-treated with Tungsten] results in increased expression of CXCL1 protein (PMID 22198552)
- [Nickel co-treated with Cobalt co-treated with Tungsten] results in increased expression of CXCL2 protein (PMID 22198552)
- [Nickel co-treated with Iron co-treated with Tungsten] results in increased expression of CXCL2 protein (PMID 22198552)
- [Nickel co-treated with Cobalt co-treated with Tungsten] results in decreased expression of CYP2A3 mRNA (PMID 22198552)
- [Nickel co-treated with Cobalt co-treated with Tungsten] results in decreased expression of CYP2A3 protein (PMID 22198552)
- [Nickel co-treated with Iron co-treated with Tungsten] results in decreased expression of CYP4A14 mRNA (PMID 22198552)
- [Nickel co-treated with Cobalt co-treated with Tungsten] results in increased expression of DDIT3 mRNA (PMID 22198552)
- [Nickel co-treated with Iron co-treated with Tungsten] results in increased expression of DDIT3 mRNA (PMID 22198552)
- [Nickel co-treated with Cobalt co-treated with Tungsten] results in decreased expression of E2F1 mRNA (PMID 22198552)
- [Nickel co-treated with Iron co-treated with Tungsten] results in decreased expression of E2F1 mRNA (PMID 22198552)
- [Tungsten co-treated with Nickel co-treated with Cobalt] results in increased expression of EGR1 mRNA (PMID 24619124)
- [Tungsten co-treated with Nickel co-treated with Iron] results in increased expression of EGR1 mRNA (PMID 24619124)
- [Tungsten co-treated with Nickel co-treated with Cobalt] results in decreased expression of FBXW5 mRNA (PMID 24619124)
- [Tungsten co-treated with Nickel co-treated with Iron] results in decreased expression of FBXW5 mRNA (PMID 24619124)
- [Tungsten co-treated with Nickel co-treated with Cobalt] results in increased expression of FN3K mRNA (PMID 24619124)
- [Tungsten co-treated with Nickel co-treated with Iron] results in increased expression of FN3K mRNA (PMID 24619124)
- [Tungsten co-treated with Nickel co-treated with Cobalt] results in increased expression of FOS mRNA (PMID 24619124)
- [Tungsten co-treated with Nickel co-treated with Iron] results in increased expression of FOS mRNA (PMID 24619124)
- [Tungsten co-treated with Nickel co-treated with Cobalt] results in decreased expression of GALNT2 mRNA (PMID 24619124)
- [Nickel co-treated with Cobalt co-treated with Tungsten] results in increased expression of HSPA1A mRNA (PMID 22198552)
- [Nickel co-treated with Iron co-treated with Tungsten] results in increased expression of HSPA1A mRNA (PMID 22198552)
- [Nickel co-treated with Iron co-treated with Tungsten] results in increased expression of HSPA8 mRNA (PMID 22198552)
- [Nickel co-treated with Iron co-treated with Tungsten] results in increased expression of HSPB1 mRNA (PMID 22198552)
- [Nickel co-treated with Iron co-treated with Tungsten] results in increased expression of HSPH1 mRNA (PMID 22198552)
- [Nickel co-treated with Cobalt co-treated with Tungsten] results in decreased expression of IL18 mRNA (PMID 22198552)
- [Nickel co-treated with Cobalt co-treated with Tungsten] results in increased expression of IL1B mRNA (PMID 22198552)
- [Nickel co-treated with Cobalt co-treated with Tungsten] results in increased expression of IL1B protein (PMID 22198552)
- [Nickel co-treated with Iron co-treated with Tungsten] results in increased expression of IL1B mRNA (PMID 22198552)
- [Nickel co-treated with Iron co-treated with Tungsten] results in increased expression of IL1B protein (PMID 22198552)
- [Nickel co-treated with Cobalt co-treated with Tungsten] results in increased expression of IL6 mRNA (PMID 22198552)
- [Nickel co-treated with Iron co-treated with Tungsten] results in increased expression of IL6 mRNA (PMID 22198552)
- [Nickel co-treated with Cobalt co-treated with Tungsten] results in increased expression of LTA mRNA (PMID 22198552)
- [Nickel co-treated with Iron co-treated with Tungsten] results in increased expression of LTA mRNA (PMID 22198552)
- [Nickel co-treated with Iron co-treated with Tungsten] results in increased expression of MIF mRNA (PMID 22198552)
- [Nickel co-treated with Cobalt co-treated with Tungsten] results in increased expression of NFKBIA mRNA (PMID 22198552)
- [Tungsten co-treated with Nickel co-treated with Cobalt] results in increased expression of NMT2 mRNA (PMID 24619124)
- [Tungsten co-treated with Nickel co-treated with Iron] results in increased expression of NMT2 mRNA (PMID 24619124)
- [Nickel co-treated with Cobalt co-treated with Tungsten] results in increased expression of NOS2 mRNA (PMID 22198552)
- [Nickel co-treated with Iron co-treated with Tungsten] results in increased expression of NOS2 mRNA (PMID 22198552)
- [Tungsten co-treated with Nickel co-treated with Cobalt] results in increased expression of POLR3E mRNA (PMID 24619124)
- [Tungsten co-treated with Nickel co-treated with Iron] results in increased expression of POLR3E mRNA (PMID 24619124)
- [Nickel co-treated with Cobalt co-treated with Tungsten] results in increased expression of TNF protein (PMID 22198552)
- [Nickel co-treated with Iron co-treated with Tungsten] results in increased expression of TNF protein (PMID 22198552)
- [Nickel co-treated with Iron co-treated with Tungsten] results in decreased expression of UGT1A6 mRNA (PMID 22198552)
- [Tungsten co-treated with Puromycin Aminonucleoside] results in decreased activity of XDH protein (PMID 7583048)

Effects on cell and tissue processes:
- [Tungsten results in decreased activity of XDH protein] inhibits the reaction [Carbon Monoxide results in increased membrane lipid catabolic process], in Brain (PMID 1447108)
